CACNG3 (Homo sapiens): relations recorded in Comparative Toxicogenomics Database
Pathway Commons computed the links between genes from records about chemicals. Many just mean that two genes share a chemical or a treatment in the cited papers.

CACNG3 is affected by Arsenic Trioxide [PMID 20458559]; CGP 52608 [PMID 28238834]; Nor-9-carboxy-delta9-THC [PMID 30521419]; aflatoxin B1 [PMID 27153756]; benzo[a]pyrene [PMID 27901495]; bisphenol A [PMID 31601247]; sulindac sulfide [PMID 16184548].
CACNG3 is in a complex with RORA.